dihydrouracil oxidase
EC 1.3.3.7
Class: Oxidoreductases > Acting on the CH-CH group of donors > With oxygen as acceptor
Systematic name: 5,6-dihydrouracil:oxygen oxidoreductase

[Reaction]
  5,6-dihydrouracil + O2 = uracil + H2O2

[Reactions in KEGG]
  5,6-Dihydrouracil + Oxygen <=> Uracil + Hydrogen peroxide (R00975)

[Substrates]
  5,6-dihydrouracil; O2

[Products]
  uracil; H2O2

[Comment]
  Also oxidizes dihydrothymine to thymine. A flavoprotein (FMN).

[History]
  EC 1.3.3.7 created 1989

[References]
  Owaki J et al. Partial-purification and characterization of dihydrouracil oxidase, a flavoprotein from Rhodotorula glutinis. J Ferment Technol 64:205-210 (1986)
